# RAP2C
Organism: Homo sapiens
Identifier: Q9Y3L5
Protein name: Ras-related protein Rap-2c

Regulation collected from pathway and interaction resources:
1. Signalling regulators without a cited paper, each activates RAP2C: RAPGEF2 [KEGG]
2. hsa-miR-195-5p targets the mRNA of RAP2C [miRTarBase; PMID 33302819]
3. Binding partners, no direction known: RAP1GDS1 [HINT, HuRI; PMID 33961781]

Intercellular roles and location: intracellular, tight junction